AFP
Type: protein
Organism: Homo sapiens
Identifier: P02771
Protein name: Alpha-fetoprotein

Curated causal relations that act on it:
1. HNF1A (Hepatocyte nuclear factor 1-alpha) increases the expression of AFP by transcriptional regulation (indirect).
  Evidence (PMID 7549116; Homo sapiens, Hep-G2 cell): HNF-1 beta was found to be more potent than HNF-1 alpha in activating the AFP promoter in the HepG2 cells.
  Evidence (PMID 11314020; Homo sapiens): We investigated AFP gene regulation in AFP-GC by an active transcription factor, HNF1 (hepatocyte nuclear factor 1) and a repressive transcription factor, ATBF1 (AT motif binding factor 1). CAT assays showed the direct inhibition of AFP gene expression by ATBF1.
  Evidence (PMID 9792724; Homo sapiens, HEP-3B cell): AFP promoter-chloramphenicol acetyltransferase transient transfection assays demonstrated that the level of HNF1 had a direct impact on basal transcription as well as RA-mediated down-regulation of the AFP gene, and that co-transfection of HNF1 and HNF4, but not transfection of either factor alone, reversed the RA-mediated inhibition. Taken together these data point to an interaction among the RA, HNF1, and HNF4 signals, which is reflected in decreased expression of AFP.
2. HNF1B (Hepatocyte nuclear factor 1-beta) increases the expression of AFP by transcriptional regulation (indirect).
  Evidence (PMID 7549116; Homo sapiens, Hep-G2 cell): HNF-1 beta was found to be more potent than HNF-1 alpha in activating the AFP promoter in the HepG2 cells.
3. HNF4A (Hepatocyte nuclear factor 4-alpha) increases the expression of AFP by transcriptional regulation (indirect).
  Evidence (PMID 9792724; Homo sapiens, HEP-3B cell): AFP promoter-chloramphenicol acetyltransferase transient transfection assays demonstrated that the level of HNF1 had a direct impact on basal transcription as well as RA-mediated down-regulation of the AFP gene, and that co-transfection of HNF1 and HNF4, but not transfection of either factor alone, reversed the RA-mediated inhibition. Taken together these data point to an interaction among the RA, HNF1, and HNF4 signals, which is reflected in decreased expression of AFP.
4. HNF4G (Hepatocyte nuclear factor 4-gamma) increases the expression of AFP by transcriptional regulation (indirect).
  Evidence (PMID 9792724; Homo sapiens, HEP-3B cell): AFP promoter-chloramphenicol acetyltransferase transient transfection assays demonstrated that the level of HNF1 had a direct impact on basal transcription as well as RA-mediated down-regulation of the AFP gene, and that co-transfection of HNF1 and HNF4, but not transfection of either factor alone, reversed the RA-mediated inhibition. Taken together these data point to an interaction among the RA, HNF1, and HNF4 signals, which is reflected in decreased expression of AFP.
5. SIRT2 (NAD-dependent protein deacetylase sirtuin-2) increases the expression of AFP by transcriptional regulation (indirect).
  Evidence (PMID 14522900; Homo sapiens, Hep-G2 cell): In this study, we found that a subset of ING family members strongly repressed human alpha-fetoprotein (AFP) promoter activity but stimulated the p21(WAF1) promoter in parallel experiments in the same cell type, similar to the effects of p53. Both ING1 and p53 were able to suppress AFP transcription and cause p21 induction; hSIR2, a negative regulator of the p53 protein, showed the opposite effects on the AFP promoter and, like HDAC1, repressed p21 promoter activity.
6. all-trans-retinoic acid (small molecule) represses the expression of AFP (indirect).
  Evidence (PMID 9792724; Homo sapiens): In this report, we show a distinctive effect of all-trans-retinoic acid (RA) in Hep3B cells. RA caused a marked decrease in AFP transcripts.
7. ING1 (Inhibitor of growth protein 1) represses the expression of AFP by transcriptional regulation (indirect).
  Evidence (PMID 14522900; Homo sapiens, Hep-G2 cell): In this study, we found that a subset of ING family members strongly repressed human alpha-fetoprotein (AFP) promoter activity but stimulated the p21(WAF1) promoter in parallel experiments in the same cell type, similar to the effects of p53. Both ING1 and p53 were able to suppress AFP transcription and cause p21 induction; hSIR2, a negative regulator of the p53 protein, showed the opposite effects on the AFP promoter and, like HDAC1, repressed p21 promoter activity.
8. ING2 (Inhibitor of growth protein 2) represses the expression of AFP by transcriptional regulation (indirect).
  Evidence (PMID 14522900; Homo sapiens, Hep-G2 cell): ING1b and ING2 also repressed the AFP promoter in Hep3B p53-null cell lines, and p53 coexpression enhanced this transcriptional repression. Suppression of AFP gene transcription by ING was strongly dependent on AT-motifs that bind to the hepatocyte nuclear factor 1 (HNF1) transcription factor.
9. NANOG (Homeobox protein NANOG) represses the expression of AFP by transcriptional regulation (indirect).
  Evidence (PMID 15983365; Homo sapiens, embryonic stem cell, embryonic carcinoma cell): Transfection of NANOG-specific small interfering RNAs reduced levels of NANOG transcript and protein and induced activation of the extraembryonic endoderm-associated genes GATA4, GATA6, LAMININ B1, and AFP as well as upregulation of trophectoderm-associated genes CDX2, GATA2, hCG-alpha, and hCG-beta.
10. NF1 (Neurofibromin) represses the expression of AFP by transcriptional regulation (indirect).
  Evidence (PMID 7549116; Homo sapiens, Hep-G2 cell): Our results pointed to a key role that NF1 might play in the functioning of the AFP promoter. Indeed, overexpression of NF1 induced a specific decrease in the activity of the AFP promoter. Competition between NF1 and HNF-1 for binding to their overlapping binding sites on the AFP promoter would be critical for modulating its activity.
11. TP53 (Cellular tumor antigen p53) represses the expression of AFP by transcriptional regulation (indirect).
  Evidence (PMID 14522900; Homo sapiens): In this study, we found that a subset of ING family members strongly repressed human alpha-fetoprotein (AFP) promoter activity but stimulated the p21(WAF1) promoter in parallel experiments in the same cell type, similar to the effects of p53. Both ING1 and p53 were able to suppress AFP transcription and cause p21 induction
12. ZBTB20 (Zinc finger and BTB domain-containing protein 20) represses the expression of AFP by transcriptional regulation.
  Evidence (PMID 23776228; Homo sapiens, HEK-293 cell): Zinc finger and BTB domain-containing 20 (ZBTB20), a member of BTB/POZ family, functions in neurogenesis and represses α-fetoprotein gene transcription in liver.
13. ZFHX3 (Zinc finger homeobox protein 3) represses the expression of AFP by transcriptional regulation (indirect).
  Evidence (PMID 14654895; Homo sapiens): these results corroborated the previous reports that ATBF1 regulated AFP expression and inhibited transcription.
  Evidence (PMID 11314020; Homo sapiens): We investigated AFP gene regulation in AFP-GC by an active transcription factor, HNF1 (hepatocyte nuclear factor 1) and a repressive transcription factor, ATBF1 (AT motif binding factor 1). CAT assays showed the direct inhibition of AFP gene expression by ATBF1.